Energy metabolism in PO-HCM
Research progress on programmed cell death of cardiomyocytes in pressure-overload hypertrophic cardiomyopathy. Fei Xiao, et al. Apoptosis. 2025 Aug 14;30(9-10). PMC12474613, F1

Energy metabolism in PO-HCM. Abbreviations: BCAA, branched-chain amino acids; BCKA, branched-chain keto acids; CACT, carnitine/acylcarnitine translocase; CD36, fatty acid translocase / cluster of differentiation 36; CPT1/2, carnitine palmitoyltransferase 1/2; DHAP, dihydroxyacetone phosphate; FATP, fatty acid transport proteins; FFA, free fatty acid; GA3P, glyceraldehyde-3-phosphate; GLUT1/4, glucose transporter 1/4; GPX4, glutathione peroxidase 4; GSH, glutathione; GS-SG, oxidized glutathione; MPC, mitochondrial pyruvate carrier; NADP+, nicotinamide adenine dinucleotide phosphate; NADPH, nicotinamide adenine dinucleotide phosphate, reduced form; PEP, phosphoenolpyruvate; PPP, pentose phosphate pathway; PUFAs-OH, polyunsaturated fatty acids hydroxides; PUFAs-OOH, polyunsaturated fatty acids hydroperoxides; SLC1A5, solute carrier family 1 member 5; SLC3A2, solute carrier family 3 member 2; SLC7A5, solute carrier family 7 member 5; SLC7A11, solute carrier family 7 member 11; SLC25A44, solute carrier family 25 member 44; SLC38A1, solute carrier family 38 member 1; TCA Cycle, citric acid cycle; 3PG, 3-phosphoglycerate; α-KG, alpha-ketoglutarate

Candidate Homo sapiens genes, from OCR of the figure and alias matching: SLC38A1, CPT2, SLC25A44, SLC7A11, GPX4
